Regulator: MIR1-1
Type: microRNA
Organism: Homo sapiens
Identifier: URS000075CF56_9606

Targets:
- MIR1-1 (microRNA) down-regulates the quantity of IGF1 by post transcriptional regulation. PMID 25477897
- MIR1-1 (microRNA) down-regulates the quantity of PAX7 by post transcriptional regulation. PMID 24708856